Curated chemical-gene interactions, Comparative Toxicogenomics Database
Organism: organism not stated

The compound results in increased activity of protein:
- TRPA1, TRPV1 (PMID 21266172)

Interactions in context:
- SB 203580 inhibits the reaction [[the compound co-treated with Calcimycin co-treated with Arachidonic Acid] results in increased activity of ALOX5 protein] (PMID 11698504)
- [the compound co-treated with Calcimycin co-treated with Arachidonic Acid] results in increased activity of ALOX5 protein (PMID 11698504)
- [Desoxycorticosterone co-treated with the compound] results in increased expression of EDN1 (PMID 22431579)
- [Guanosine Diphosphate co-treated with the compound] results in decreased activity of POMC protein modified form (PMID 2550106)

Effects on cell and tissue processes:
- the compound deficiency promotes the reaction [Ouabain results in decreased cellular respiration], in Cerebral Cortex, Astrocytes, Cells, Cultured (PMID 3015986)
- [the compound co-treated with Ionophores co-treated with Arachidonic Acid] affects positive regulation of stress-activated MAPK cascade, in B-Lymphocytes, Cell Line (PMID 11698504)
- Ouabain affects the reaction [the compound deficiency results in decreased regulation of cell size], in Cerebral Cortex, Astrocytes, Cells, Cultured (PMID 3015986)
- the compound deficiency results in decreased regulation of cell size, in Cerebral Cortex, Astrocytes, Cells, Cultured (PMID 3015986)
- the compound results in increased regulation of cell size, in Cerebral Cortex, Astrocytes, Cells, Cultured (PMID 3015986)
- the compound affects response to osmotic stress (PMID 11698504)
- SB 203580 inhibits the reaction [the compound affects response to stress], in B-Lymphocytes, Cell Line (PMID 11698504)

Compound: Sodium Chloride (MeSH D012965)
